Level of organisation: Tissue
Organ: serum
Component: process abnormal circulating thyroxine level (MP:0005475), object thyroxine (CHEBI:30660), action decreased
Upstream events: Increased, Clearance of thyroxine from serum; Thyroid hormone synthesis, Decreased; Thyroperoxidase, Inhibition; Inhibition, Na+/I- symporter (NIS); Inhibition, Iodotyrosine deiodinase (IYD); Increased, Hepatic thyroid hormone uptake/transport
Downstream events: Thyroxine (T4) in neuronal tissue, Decreased; Hippocampal gene expression, Altered; Hippocampal anatomy, Altered; Hippocampal Physiology, Altered; Cognitive function, decreased; Increased, Thyroid-stimulating hormone (TSH); Occurrence, Cytoplasmic vacuolization (Renal tubule); Occurrence, Cystic dilatation (renal tubule); Occurrence, Cytoplasmic vacuolization (podocyte); Decreased, Triiodothyronine (T3); Reduced, Anterior swim bladder inflation; Altered, Amphibian metamorphosis; Increase, Insulin resistance
Taxa (evidence): human (high), rat (high), mouse (high), chicken (moderate), Xenopus laevis (moderate), zebrafish (high), fathead minnow (high), Sus scrofa (high)
Life stages: All life stages (high)
Sex: Female (high), Male (high)

Name: Thyroxine (T4) in serum, Decreased
Key event 281, AOP-Wiki

Part of:
- Upregulation of Thyroid Hormone Catabolism via Activation of Hepatic Nuclear Receptors, and Subsequent Adverse Neurodevelopmental Outcomes in Mammals (AOP 8, as key event)
- Inhibition of Thyroperoxidase and Subsequent Adverse Neurodevelopmental Outcomes in Mammals (AOP 42, as key event)
- Inhibition of Na+/I- symporter (NIS) leads to learning and memory impairment (AOP 54, as key event)
- XX Inhibition of Sodium Iodide Symporter and Subsequent Adverse Neurodevelopmental Outcomes in Mammals (AOP 65, as key event)
- Inhibition of iodide pump activity leading to follicular cell adenomas and carcinomas (in rat and mouse) (AOP 110, as key event)
- Inhibition of thyroid peroxidase leading to follicular cell adenomas and carcinomas (in rat and mouse) (AOP 119, as key event)
- Kidney dysfunction by decreased thyroid hormone (AOP 128, as key event)
- Sodium Iodide Symporter (NIS) Inhibition and Subsequent Adverse Neurodevelopmental Outcomes in Mammals (AOP 134, as key event)
- Interference with thyroid serum binding protein transthyretin and subsequent adverse human neurodevelopmental toxicity (AOP 152, as key event)
- Thyroperoxidase inhibition leading to increased mortality via reduced anterior swim bladder inflation (AOP 159, as key event)
- Enhanced hepatic clearance of thyroid hormones leading to thyroid follicular cell adenomas and carcinomas in the rat and mouse (AOP 162, as key event)
- Thyroperoxidase inhibition leading to altered amphibian metamorphosis (AOP 175, as key event)
- Sodium Iodide Symporter (NIS) Inhibition leading to altered amphibian metamorphosis (AOP 176, as key event)
- Iodotyrosine deiodinase (IYD) inhibition leading to altered amphibian metamorphosis (AOP 188, as key event)
- Pendrin inhibition leading to altered amphibian metamorphosis (AOP 192, as key event)
- Dual oxidase (DUOX) inhibition leading to altered amphibian metamorphosis (AOP 193, as key event)
- Hepatic nuclear receptor activation leading to altered amphibian metamorphosis (AOP 194, as key event)
- Thyroperoxidase inhibition leading to altered visual function via altered retinal layer structure (AOP 363, as key event)
- Thyroperoxidase inhibition leading to altered visual function via decreased eye size (AOP 364, as key event)
- Thyroperoxidase inhibition leading to altered visual function via altered photoreceptor patterning (AOP 365, as key event)
- Competitive binding to thyroid hormone carrier protein transthyretin (TTR) leading to altered amphibian metamorphosis (AOP 366, as key event)
- Competitive binding to thyroid hormone carrier protein thyroid binding globulin (TBG) leading to altered amphibian metamorphosis (AOP 367, as key event)
- Succinate dehydrogenase inhibition leading to increased insulin resistance through reduction in circulating thyroxine (AOP 457, as key event)
- AhR activation in the liver leading to Subsequent Adverse Neurodevelopmental Outcomes in Mammals (AOP 458, as key event)
- AhR activation in the thyroid leading to Subsequent Adverse Neurodevelopmental Outcomes in Mammals (AOP 459, as key event)
- Thyroid Peroxidase Inhibition Leading to Reduced, Swimming Performance via Hypomyelination (AOP 605, as key event)

How it works:
All iodothyronines are derived from the modification of tyrosine molecules (Taurog, 2000). There are two biologically active thyroid hormones (THs) in serum, triiodothyronine (T3) and T4, and a few less active iodothyronines, reverse T3 (rT3), and 3,3'-Diiodothyronine (3,5-T2). T4 is the predominant TH in circulation, comprising approximately 80% of the TH excreted from the thyroid gland in mammals and is the pool from which the majority of T3 in serum is generated (Zoeller et al., 2007). As such, serum T4 changes usually precede changes in other serum THs. Decreased thyroxine (T4) in serum results from one or more MIEs upstream and is considered a key biomarker of altered TH homeostasis (DeVito et al., 1999).
Serum T4 is used as a biomarker of TH status because the circulatory system serves as the major transport and delivery system for TH delivery to tissues. The majority of THs in the blood are bound to transport proteins (Bartalena and Robbins, 1993). In serum, it is the unbound, or ‘free’ form of the hormone that is thought to be available for transport into tissues. Free hormones are approximately 0.03 and 0.3 percent for T4 and T3, respectively. There are major species differences in the predominant binding proteins and their affinities for THs (see below). However, there is broad agreement that changes in serum concentrations of THs is diagnostic of thyroid disease or chemical-induced disruption of thyroid homeostasis across vertebrates (DeVito et al., 1999; Miller et al., 2009; Zoeller et al., 2007; Carr and Patiño, 2011).
Normal serum T4 reference ranges can be species and lifestage specific. In rodents, serum THs are low in the fetal circulation, increasing as the fetal thyroid gland becomes functional on gestational day 17, just a few days prior to birth. After birth serum hormones increase steadily, peaking at two weeks, and falling slightly to adult levels by postnatal day 21 (Walker et al., 1980; Harris et al., 1978; Goldey et al., 1995; Lau et al., 2003). Similarly, in humans, adult reference ranges for THs do not reflect the normal ranges for children at different developmental stages, with TH concentrations highest in infants, still increased in childhood, prior to a decline to adult levels coincident with pubertal development (Corcoran et al. 1977; Kapelari et al., 2008).
In some frog species, there is an analogous peak in THs in tadpoles that starts around embryonic NF stage 56, peaks at stage 62 and the declines to lower levels by stage 56 (Sternberg et al., 2011; Leloup and Buscaglia, 1977).
Additionally, ample evidence is available from studies investigating responses to inhibitors of TH synthesis in fish. For example, Stinckens et al. (2020) showed reduced whole body T4 concentrations in zebrafish larvae exposed to 50 or 100 mg/L methimazole, a potent TPO inhibitor, from immediately after fertilization until 21 or 32 days of age. Exposure to 37 or 111 mg/L propylthiouracil also reduced T4 levels after exposure up to 14, 21 and 32 days in the same study. Walter et al. (2019) showed that propylthiouracil had no effect on T4 levels in 24h old zebrafish, but decreased T4 levels of 72h old zebrafish. This difference is probably due to the onset of embryonic TH production between the age of 24 and 72 hours (Opitz et al., 2011). Stinckens et al. (2016) showed that exposure to 2-mercaptobenzothiazole (MBT), an environmentally relevant TPO inhibitor, decreased whole body T4 levels in continuously exposed 5 and 32 day old zebrafish larvae. A high concentration of MBT also decreased whole body T4 levels in 6 day old fathead minnows, but recovery was observed at the age of 21 days although the fish were kept in the exposure medium (Nelson et al., 2016). Crane et al. (2006) showed decreased T4 levels in 28 day old fathead minnows continuously exposed to 32 or 100 µg/L methimazole.

How it is measured or detected:
Serum T3 and T4 can be measured as free (unbound) or total (bound + unbound). Free hormone concentrations are clinically considered more direct indicators of T4 and T3 activities in the body, but in animal studies, total T3 and T4 are typically measured. Historically, the most widely used method in toxicology is the radioimmunoassay (RIA). The method is routinely used in rodent endocrine and toxicity studies. The ELISA method is commonly used as a human clinical test method. Analytical determination of iodothyronines (T3, T4, rT3, T2) and their conjugates, through methods employing HPLC, liquid chromatography, immuno luminescence, and mass spectrometry are less common, but are becoming increasingly available (Hornung et al., 2015; DeVito et al., 1999; Baret and Fert, 1989; Spencer, 2013; Samanidou V.F et al., 2000; Rathmann D. et al., 2015 ). In fish early life stages most evidence for the ontogeny of thyroid hormone synthesis comes from measurements of whole body thyroid hormone levels using LC-MS techniques (Hornung et al., 2015) which are increasingly used to accurately quantify whole body thyroid hormone levels as a proxy for serum thyroid hormone levels (Nelson et al., 2016; Stinckens et al., 2016; Stinckens et al., 2020). It is important to note that thyroid hormones concentrations can be influenced by a number of intrinsic and extrinsic factors (e.g., circadian rhythms, stress, food intake, housing, noise) (see for example, Döhler et al., 1979).
Any of these measurements should be evaluated for the relationship to the actual endpoint of interest, repeatability, reproducibility, and lower limits of quantification using a fit-for-purpose approach. This is of particular significance when assessing the very low levels of TH present in fetal serum. Detection limits of the assay must be compatible with the levels in the biological sample. All three of the methods summarized above would be fit-for-purpose, depending on the number of samples to be evaluated and the associated costs of each method. Both RIA and ELISA measure THs by an indirect methodology, whereas analytical determination is the most direct measurement available. All these methods, particularly RIA, are repeatable and reproducible.

Taxonomic applicability:
Taxonomic: This KE is plausibly applicable across vertebrates and the overall evidence supporting taxonomic applicability is strong. THs are evolutionarily conserved molecules present in all vertebrate species (Hulbert, 2000; Yen, 2001). Moreover, their crucial role in zebrafish development, embryo-to-larval transition and larval-to-juvenile transition (Thienpont et al., 2011; Liu and Chan, 2002), and amphibian and lamprey metamorphoses is well established (Manzon and Youson, 1997; Yaoita and Brown, 1990; Furlow and Neff, 2006). Their role as environmental messenger via exogenous routes in echinoderms confirms the hypothesis that these molecules are widely distributed among the living organisms (Heyland and Hodin, 2004). However, the role of THs in the different species depends on the expression and function of specific proteins (e.g receptors or enzymes) under TH control and may vary across species and tissues. As such, extrapolation regarding TH action across species and developmental stages should be done with caution.
With few exceptions, vertebrate species have circulating T4 (and T3) that are bound to transport proteins in blood. Clear species differences exist in serum transport proteins (Dohler et al., 1979; Yamauchi and Isihara, 2009). There are three major transport proteins in mammals; thyroid binding globulin (TBG), transthyretin (TTR), and albumin. In adult humans, the percent bound to these proteins is about 75, 15 and 10 percent, respectively (Schussler 2000). In contrast, in adult rats the majority of THs are bound to TTR. Thyroid- binding proteins are developmentally regulated in rats. TBG is expressed in rats until approximately postnatal day (PND) 60, with peak expression occurring during weaning (Savu et al., 1989). However, low levels of TBG persist into adult ages in rats and can be experimentally induced by hypothyroidism, malnutrition, or caloric restriction (Rouaze-Romet et al., 1992). While these species differences impact TH half-life (Capen, 1997) and possibly regulatory feedback mechanisms, there is little information on quantitative dose-response relationships of binding proteins and serum hormones during development across different species. Serum THs are still regarded as the most robust measurable key event causally linked to downstream adverse outcomes.
Life stage: The earliest life stages of teleost fish rely on maternally transferred THs to regulate certain developmental processes until embryonic TH synthesis is active (Power et al., 2001). As a result, T4 levels are not expected to decrease in response to exposure to inhibitors of TH synthesis during these earliest stages of development. In zebrafish, Opitz et al. (2011) showed the formation of a first thyroid follicle at 55 hours post fertilization (hpf), Chang et al. (2012) showed a first significant TH increase at 120 hpf and Walter et al. (2019) showed clear TH production already at 72 hpf but did not analyse time points between 24 and 72 hpf. In fathead minnows, a significant increase of whole body TH levels was already observed between 1 and 2 dpf, which corresponds to the appearance of the thyroid anlage at 35 hpf prior to the first observation of thyroid follicles at 58 hpf (Wabuke-Bunoti and Firling, 1983). It is still uncertain when exactly embryonic TH synthesis is activated and how this determines sensitivity to TH system disruptors.
Sex: The KE is plausibly applicable to both sexes. THs are essential in both sexes and the components of the HPT-axis are identical in both sexes. There can however be sex-dependent differences in the sensitivity to the disruption of TH levels and the magnitude of the response. In humans, females appear more susceptible to hypothyroidism compared to males when exposed to certain halogenated chemicals (Hernandez‐Mariano et al., 2017; Webster et al., 2014). In adult zebrafish, Liu et al. (2019) showed sex-dependent changes in TH levels and mRNA expression of regulatory genes including corticotropin releasing hormone (crh), thyroid stimulating hormone (tsh) and deiodinase 2 after exposure to organophosphate flame retardants. The underlying mechanism of any sex-related differences remains unclear.

References:
Axelrad DA, Baetcke K, Dockins C, Griffiths CW, Hill RN, Murphy PA, Owens N, Simon NB, Teuschler LK. Risk assessment for benefits analysis: framework for analysis of a thyroid-disrupting chemical. J Toxicol Environ Health A. 2005 68(11-12):837-55.
Baret A. and Fert V. T4 and ultrasensitive TSH immunoassays using luminescent enhanced xanthine oxidase assay. J Biolumin Chemilumin. 1989. 4(1):149-153
Bartalena L, Robbins J. Thyroid hormone transport proteins. Clin Lab Med. 1993 Sep;13(3):583-98. Bassett JH, Harvey CB, Williams GR. (2003). Mechanisms of thyroid hormone receptor-specific nuclear and extra nuclear actions. Mol Cell Endocrinol. 213:1-11.
Capen CC. Mechanistic data and risk assessment of selected toxic end points of the thyroid gland. Toxicol Pathol. 1997 25(1):39-48.
Carr JA, Patino R. 2011. The hypothalamus-pituitary-thyroid axis in teleosts and amphibians: Endocrine disruption and its consequences to natural populations. General and Comparative Endocrinology. 170(2):299-312.
Chang J, Wang M, Gui W, Zhao Y, Yu L, Zhu G. 2012. Changes in thyroid hormone levels during zebrafish development. Zoological Science. 29(3):181-184.
Cope RB, Kacew S, Dourson M. A reproductive, developmental and neurobehavioral study following oral exposure of tetrabromobisphenol A on Sprague-Dawley rats. Toxicology. 2015 329:49-59.
Corcoran JM, Eastman CJ, Carter JN, Lazarus L. (1977). Circulating thyroid hormone levels in children. Arch Dis Child. 52: 716-720.
Crane HM, Pickford DB, Hutchinson TH, Brown JA. 2006. The effects of methimazole on development of the fathead minnow, pimephales promelas, from embryo to adult. Toxicological Sciences. 93(2):278-285.
Crofton KM. Developmental disruption of thyroid hormone: correlations with hearing dysfunction in rats. Risk Anal. 2004 Dec;24(6):1665-71.
DeVito M, Biegel L, Brouwer A, Brown S, Brucker-Davis F, Cheek AO, Christensen R, Colborn T, Cooke P, Crissman J, Crofton K, Doerge D, Gray E, Hauser P, Hurley P, Kohn M, Lazar J, McMaster S, McClain M, McConnell E, Meier C, Miller R, Tietge J, Tyl R. (1999). Screening methods for thyroid hormone disruptors. Environ Health Perspect. 107:407-415.
Döhler KD, Wong CC, von zur Mühlen A (1979). The rat as model for the study of drug effects on thyroid function: consideration of methodological problems. Pharmacol Ther B. 5:305-18.
Eales JG. (1997). Iodine metabolism and thyroid related functions in organisms lacking thyroid follicles: Are thyroid hormones also vitaminsProc Soc Exp Biol Med. 214:302-317.
Furlow JD, Neff ES. (2006). A developmental switch induced by thyroid hormone: Xenopus laevis metamorphosis. Trends Endocrinol Metab. 17:40–47.
Goldey ES, Crofton KM. Thyroxine replacement attenuates hypothyroxinemia, hearing loss, and motor deficits following developmental exposure to Aroclor 1254 in rats. Toxicol Sci. 1998 45(1):94-10
Goldey ES, Kehn LS, Lau C, Rehnberg GL, Crofton KM. Developmental exposure to polychlorinated biphenyls (Aroclor 1254) reduces circulating thyroid hormone concentrations and causes hearing deficits in rats. Tox Appl Pharmacol. 1995 135(1):77-88.
Harris AR, Fang SL, Prosky J, Braverman LE, Vagenakis AG. Decreased outer ring monodeiodination of thyroxine and reverse triiodothyronine in the fetal and neonatal rat. Endocrinology. 1978 Dec;103(6):2216-22
Hernandez-Mariano JA, Torres-Sanchez L, Bassol-Mayagoitia S, Escamilla-Nunez M, Cebrian ME, Villeda-Gutierrez EA, Lopez-Rodriguez G, Felix-Arellano EE, Blanco-Munoz J. 2017. Effect of exposure to p,p '-dde during the first half of pregnancy in the maternal thyroid profile of female residents in a mexican floriculture area. Environmental Research. 156:597-604.
Heyland A, Hodin J. (2004). Heterochronic developmental shift caused by thyroid hormone in larval sand dollars and its implications for phenotypic plasticity and the evolution of non-feeding development. Evolution. 58: 524-538.
Heyland A, Moroz LL. (2005). Cross-kingdom hormonal signaling: an insight from thyroid hormone functions in marine larvae. J Exp Biol. 208:4355-4361.
Hill RN, Crisp TM, Hurley PM, Rosenthal SL, Singh DV. Risk assessment of thyroid follicular cell tumors. Environ Health Perspect. 1998 Aug;106(8):447-57.
Hornung MW, Kosian P, Haselman J, Korte J, Challis K, Macherla C, Nevalainen E, Degitz S (2015) In vitro, ex vivo and in vivo determination of thyroid hormone modulating activity of benzothiazoles. Toxicol Sci 146:254-264.
Hulbert AJ. Thyroid hormones and their effects: a new perspective. Biol Rev Camb Philos Soc. 2000 Nov;75(4):519-631. Review.
Kapelari K, Kirchlechner C, Högler W, Schweitzer K, Virgolini I, Moncayo R. 2008. Pediatric reference intervals for thyroid hormone levels from birth to adulthood: a retrospective study. BMC Endocr Disord. 8: 15.
Lau C, Thibodeaux JR, Hanson RG, Rogers JM, Grey BE, Stanton ME, Butenhoff JL, Stevenson LA. Exposure to perfluorooctane sulfonate during pregnancy in rat and mouse. II: postnatal evaluation. Toxicol Sci. 2003 Aug;74(2):382-92.
Leloup, J., and M. Buscaglia. La triiodothyronine: hormone de la métamorphose des amphibiens. CR Acad Sci 284 (1977): 2261-2263.
Liu J, Liu Y, Barter RA, Klaassen CD.: Alteration of thyroid homeostasis by UDP-glucuronosyltransferase inducers in rats: a dose-response study. J Pharmacol Exp Ther 273, 977-85, 1994
Liu XS, Cai Y, Wang Y, Xu SH, Ji K, Choi K. 2019. Effects of tris(1,3-dichloro-2-propyl) phosphate (tdcpp) and triphenyl phosphate (tpp) on sex-dependent alterations of thyroid hormones in adult zebrafish. Ecotoxicology and Environmental Safety. 170:25-32.
Liu YW, Chan WK. 2002. Thyroid hormones are important for embryonic to larval transitory phase in zebrafish. Differentiation. 70(1):36-45.
Manzon RG, Youson JH. (1997). The effects of exogenous thyroxine (T4) or triiodothyronine (T3), in the presence and absence of potassium perchlorate, on the incidence of metamorphosis and on serum T4 and T3 concentrations in larval sea lampreys (Petromyzon marinus L.). Gen Comp Endocrinol. 106:211-220.
McClain RM. Mechanistic considerations for the relevance of animal data on thyroid neoplasia to human risk assessment. Mutat Res. 1995 Dec;333(1-2):131-42
Miller MD, Crofton KM, Rice DC, Zoeller RT. Thyroid-disrupting chemicals: interpreting upstream biomarkers of adverse outcomes. Environ Health Perspect. 2009 117(7):1033-41
Morse DC, Wehler EK, Wesseling W, Koeman JH, Brouwer A. Alterations in rat brain thyroid hormone status following pre- and postnatal exposure to polychlorinated biphenyls (Aroclor 1254). Toxicol Appl Pharmacol. 1996 Feb;136(2):269-79.
Nelson K, Schroeder A, Ankley G, Blackwell B, Blanksma C, Degitz S, Flynn K, Jensen K, Johnson R, Kahl M et al. 2016. Impaired anterior swim bladder inflation following exposure to the thyroid peroxidase inhibitor 2-mercaptobenzothiazole part i: Fathead minnow. Aquatic Toxicology. 173:192-203.
NTP National Toxicology Program.: NTP toxicology and carcinogenesis studies of 3,3'-dimethylbenzidine dihydrochloride (CAS no. 612-82-8) in F344/N rats (drinking water studies). Natl Toxicol Program Tech Rep Ser 390, 1-238, 1991.
O'Connor, J. C., J. C. Cook, et al. (1998). "An ongoing validation of a Tier I screening battery for detecting endocrine-active compounds (EACs)." Toxicol Sci 46(1): 45-60.
O'Connor, J. C., L. G. Davis, et al. (2000). "Detection of dopaminergic modulators in a tier I screening battery for identifying endocrine-active compounds (EACs)." Reprod Toxicol 14(3): 193-205.
Opitz R, Maquet E, Zoenen M, Dadhich R, Costagliola S. 2011. Tsh receptor function is required for normal thyroid differentiation in zebrafish. Molecular Endocrinology. 25(9):1579-1599.
Power DM, Llewellyn L, Faustino M, Nowell MA, Bjornsson BT, Einarsdottir IE, Canario AV, Sweeney GE. 2001. Thyroid hormones in growth and development of fish. Comp Biochem Physiol C Toxicol Pharmacol. 130(4):447-459.
Rathmann D, Rijntjes E, Lietzow J, Köhrle J. (2015) Quantitative Analysis of Thyroid Hormone Metabolites in Cell Culture Samples Using LC-MS/MS. Eur Thyroid J. Sep;4(Suppl 1):51-8.
Rouaze-Romet M, Savu L, Vranckx R, Bleiberg-Daniel F, Le Moullac B, Gouache P, Nunez EA. 1992. Reexpression of thyroxine-binding globulin in postweaning rats during protein or energy malnutrition. Acta Endocrinol (Copenh).127:441-448.
Samanidou VF, Kourti PV. (2009) Rapid HPLC method for the simultaneous monitoring of duloxetine, venlaflaxine, fluoxetine and paroxetine in biofluids. Bioanalysis. 2009 Aug;1(5):905-17.
Savu L, Vranckx R, Maya M, Gripois D, Blouquit MF, Nunez EA. 1989. Thyroxine-binding globulin and thyroxinebinding prealbumin in hypothyroid and hyperthyroid developing rats. BiochimBiophys Acta. 992:379-384.
Schneider S, Kaufmann W, Strauss V, van Ravenzwaay B. Vinclozolin: a feasibility and sensitivity study of the ILSI-HESI F1-extended one-generation rat reproduction protocol. Regul Toxicol Pharmacol. 2011 Feb;59(1):91-100.
Schussler, G.C. (2000). The thyroxine-binding proteins. Thyroid 10:141–149.
Spencer, CA. (2013). Assay of thyroid hormone and related substances. In De Groot, LJ et al. (Eds). Endotext. South Dartmouth, MA
Sternberg RM, Thoemke KR, Korte JJ, Moen SM, Olson JM, Korte L, Tietge JE, Degitz SJ Jr. Control of pituitary thyroid-stimulating hormone synthesis and secretion by thyroid hormones during Xenopus metamorphosis. Gen Comp Endocrinol. 2011. 173(3):428-37
Stinckens E, Vergauwen L, Blackwell BR, Anldey GT, Villeneuve DL, Knapen D. 2020. Effect of thyroperoxidase and deiodinase inhibition on anterior swim bladder inflation in the zebrafish. Environmental Science & Technology. 54(10):6213-6223.
Stinckens E, Vergauwen L, Schroeder A, Maho W, Blackwell B, Witters H, Blust R, Ankley G, Covaci A, Villeneuve D et al. 2016. Impaired anterior swim bladder inflation following exposure to the thyroid peroxidase inhibitor 2-mercaptobenzothiazole part ii: Zebrafish. Aquatic Toxicology. 173:204-217.
Taurog A. 2005. Hormone synthesis. In: Werner and Ingbar’s The Thyroid: A Fundamental and Clinical Text (Braverman LE, Utiger RD, eds). Philadelphia:Lippincott, Williams and Wilkins, 47–81Walker P, Dubois JD, Dussault JH. Free thyroid hormone concentrations during postnatal development in the rat. Pediatr Res. 1980 Mar;14(3):247-9.
Thienpont B, Tingaud-Sequeira A, Prats E, Barata C, Babin PJ, Raldúa D. Zebrafish eleutheroembryos provide a suitable vertebrate model for screening chemicals that impair thyroid hormone synthesis. Environ Sci Technol. 2011 Sep 1;45(17):7525-32.
Wabukebunoti MAN, Firling CE. 1983. The prehatching development of the thyroid-gland of the fathead minnow, pimephales-promelas (rafinesque). General and Comparative Endocrinology. 49(2):320-331.
Walter KM, Miller GW, Chen XP, Yaghoobi B, Puschner B, Lein PJ. 2019. Effects of thyroid hormone disruption on the ontogenetic expression of thyroid hormone signaling genes in developing zebrafish (danio rerio). General and Comparative Endocrinology. 272:20-32.
Webster GM, Venners SA, Mattman A, Martin JW. 2014. Associations between perfluoroalkyl acids (pfass) and maternal thyroid hormones in early pregnancy: A population-based cohort study. Environmental Research. 133:338-347.
Yamauchi K1, Ishihara A. Evolutionary changes to transthyretin: developmentally regulated and tissue-specific gene expression. FEBS J. 2009. 276(19):5357-66.
Yaoita Y, Brown DD. (1990). A correlation of thyroid hormone receptor gene expression with amphibian metamorphosis. Genes Dev. 4:1917-1924.
Yen PM. (2001). Physiological and molecular basis of thyroid hormone action. Physiol Rev. 81:1097-1142.
Zoeller RT, Tan SW, Tyl RW. General background on the hypothalamic-pituitary-thyroid (HPT) axis. Crit Rev Toxicol. 2007 Jan-Feb;37(1-2):11-53
Zoeller, R. T., R. Bansal, et al. (2005). "Bisphenol-A, an environmental contaminant that acts as a thyroid hormone receptor antagonist in vitro, increases serum thyroxine, and alters RC3/neurogranin expression in the developing rat brain." Endocrinology 146(2): 607-612.